Pathway figure: Plausible lipstatin biosynthetic pathway in S
Paper: Operon for Biosynthesis of Lipstatin, the Beta-Lactone Inhibitor of Human Pancreatic Lipase. Tingli Bai, et al. Appl Environ Microbiol. 2014 Dec;80(24):7473-7483. PMC4249243, F4
Text mining of the figure suggests these Homo sapiens genes: CAT

Caption: Plausible lipstatin biosynthetic pathway in S. toxytricini. Octanoic acid may be activated by LstC (an acyl-CoA synthetase homologue), the acyl-CoA carboxylase (ACCase) complex (), and ACP borrowed from primary metabolism. Two FabH homologues, LstA and LstB, may conduct Claisen condensation between 3-hydroxytetradeca-5,8-dienoyl-CoA and hexylmalonyl-ACP, affording the 22-carbon α-branched fatty acid backbone (compound 6) (). LstE (NRPS) and LstF (a formyltransferase homologue) are responsible for the attachments of leucine and formyl groups. LstD (a 3β-hydroxysteroid dehydrogenase/isomerase homologue) is involved in the reduction of the 3-keto group of compound 7. The β-lactone ring may be formed spontaneously by attack of the 3-hydroxy group on the carbonyl of the ACP-tether acyl intermediate, in analogy with the ebelactone biosynthesis pathway (). SCoA, CoA thioester; C#, condensation-like domain; A, adenylation domain; T, thiolation domain or PCP domain. Compound 4 is accumulated by both the ΔlstE and ΔlstF::aadA mutants. Compound 5 is accumulated by the ΔlstD mutant (see the text for more explanation).
